Regulon: MntR regulon
Species: Brevibacterium linens BL2
Database: RegPrecise 3
Biological process: Manganese homeostasis
Effector: Manganese ion, (Mn2+)
Regulator family: DtxR
Regulator locus tag: BlinB01000960, BlinB01001958
Regulog: MntR - Micrococcineae
Regulator type: Transcription factor
Regulation mode: repressor
Size: 3 genes in 1 operons
Method: comparative genomics reconstruction; positions are relative to the first gene's start codon

Regulated operons:
Operon mtsA-mtsB-mtsC
  Site: CGAAGGTAAGCCTCAG at -16 (score 4.3)
  mtsA (BlinB01000963): Manganese ABC transporter, substrate-binding protein
  mtsB (BlinB01000962): Manganese ABC transporter, ATP-binding protein
  mtsC (BlinB01000961): Manganese ABC transporter, permease protein
